Carbachol
Danio rerio, Comparative Toxicogenomics Database, MeSH D002217

Effects on cell and tissue processes:
- Carbachol inhibits the reaction [clethodim results in decreased locomotion involved in locomotory behavior], in Embryo, Nonmammalian (PMID 30517881)
